EC 1.14.17.1: dopamine beta-monooxygenase (BRENDA) (part 3 of 4)
Reaction: dopamine + ascorbate + O2 = noradrenaline + dehydroascorbate + H2O

kcat:
- 0.223 s-1 for 2-Bromo-3-(p-hydroxyphenyl)-1-propene; Bos taurus [Colombo 1984b]
- 0.7 s-1 for 4-Hydroxy-alpha-methylstyrene; Bos taurus [Sirimanne 1987]
- 1.1 s-1 for 2-chlorophenethylamine; Bos taurus [Klinman 1982]
- 1.7 s-1 for phenylacetaldehyde; Bos taurus [Bossard 1986]
- 10 s-1 for 1-Phenyl-1-aminomethylethene; Bos taurus [May 1983]
- 110 s-1 for dopamine; Bos taurus [Sirimanne 1987]
- 12 s-1 for 3-Phenylpropylamine; Bos taurus [May 1983]
- 121 s-1 for tyramine; Bos taurus [Sirimanne 1987]
- 13 s-1 for dopamine; Bos taurus [Klinman 1982]
- 14 s-1 for 2-Phenylprop-2-enylamine; Bos taurus [Sirimanne 1987]
- 20.4 s-1 for 3-Phenylpropylamine; Bos taurus [Sirimanne 1987]
- 21 s-1 for N-Phenylethylenediamine; Bos taurus [Sirimanne 1987]
- 33 s-1 for octopamine; Bos taurus [May 1983]
- 39 s-1 for Phenylaminoethyl sulfide; Bos taurus [Sirimanne 1987]
- 4.2 s-1 for 2-hydroxyphenethylamine; Bos taurus [Klinman 1982]
- 56 s-1 for 2-(4-hydroxphenyl)prop-2-enylamine; Bos taurus [Sirimanne 1987]
- 65 s-1 for 1-Phenylethylamine; Bos taurus [May 1983]
- 68 s-1 for Phenylaminoethyl sulfide; Bos taurus [May 1983]
- 9.5 s-1 for 1-(4-Hydroxybenzyl)imidazole; Bos taurus [Sirimanne 1987]

kcat/KM:
- 0.55 mM-1 s-1 for ascorbate (at 0.7 mM tyramine, pH 6 and 35°C); Drosophila sp. (in: flies) [Hess 2008]
- 0.8 mM-1 s-1 for ascorbate (at 0.3 mM tyramine, pH 6 and 35°C); Drosophila sp. (in: flies) [Hess 2008]
- 1.14 mM-1 s-1 for ascorbate (at 0.1 mM tyramine, pH 6 and 35°C); Drosophila sp. (in: flies) [Hess 2008]
- 1.38 mM-1 s-1 for ascorbate (at 0.05 mM tyramine, pH 6 and 35°C); Drosophila sp. (in: flies) [Hess 2008]
- 10.9 mM-1 s-1 for beta,beta-dideuterated tyramine (at 10 mM ascorbate, 0.119 mM O2, pH 6 and 35°C); Drosophila sp. (in: flies) [Hess 2008]
- 13.5 mM-1 s-1 for beta,beta-dideuterated tyramine (at 50 mM ascorbate, 0.214 mM O2, pH 6 and 35°C); Drosophila sp. (in: flies) [Hess 2008]
- 14.3 mM-1 s-1 for beta,beta-dideuterated tyramine (at 10 mM ascorbate, 0.215 mM O2, pH 6 and 35°C); Drosophila sp. (in: flies) [Hess 2008]
- 15.4 mM-1 s-1 for tyramine (at 50 mM ascorbate, 0.059 mM O2, pH 6 and 35°C); Drosophila sp. (in: flies) [Hess 2008]
- 19.4 mM-1 s-1 for beta,beta-dideuterated tyramine (at 10 mM ascorbate, 0.395 mM O2, pH 6 and 35°C); Drosophila sp. (in: flies) [Hess 2008]
- 19.4 mM-1 s-1 for beta,beta-dideuterated tyramine (at 50 mM ascorbate, 0.416 mM O2, pH 6 and 35°C); Drosophila sp. (in: flies) [Hess 2008]
- 20.1 mM-1 s-1 for beta,beta-dideuterated tyramine (at 10 mM ascorbate, 0.587 mM O2, pH 6 and 35°C); Drosophila sp. (in: flies) [Hess 2008]
- 20.7 mM-1 s-1 for tyramine (at 10 mM ascorbate, 0.058 mM O2, pH 6 and 35°C); Drosophila sp. (in: flies) [Hess 2008]
- 24.6 mM-1 s-1 for beta,beta-dideuterated tyramine (at 50 mM ascorbate, 0.598 mM O2, pH 6 and 35°C); Drosophila sp. (in: flies) [Hess 2008]
- 25.5 mM-1 s-1 for tyramine (at 10 mM ascorbate, 0.103 mM O2, pH 6 and 35°C); Drosophila sp. (in: flies) [Hess 2008]
- 27.2 mM-1 s-1 for tyramine (at 50 mM ascorbate, 0.099 mM O2, pH 6 and 35°C); Drosophila sp. (in: flies) [Hess 2008]
- 29.2 mM-1 s-1 for beta,beta-dideuterated tyramine (at 50 mM ascorbate, 0.907 mM O2, pH 6 and 35°C); Drosophila sp. (in: flies) [Hess 2008]
- 31.9 mM-1 s-1 for tyramine (at 200 mM ascorbate, pH 6 and 35°C); Drosophila sp. (in: flies) [Hess 2008]
- 32.4 mM-1 s-1 for tyramine (at 100 mM ascorbate, pH 6 and 35°C); Drosophila sp. (in: flies) [Hess 2008]
- 33 mM-1 s-1 for tyramine (at 4 mM ascorbate, pH 6 and 35°C); Drosophila sp. (in: flies) [Hess 2008]
- 37.8 mM-1 s-1 for tyramine (at 50 mM ascorbate, 0.214 mM O2, pH 6 and 35°C); Drosophila sp. (in: flies) [Hess 2008]
- 37.8 mM-1 s-1 for tyramine (at 50 mM ascorbate, pH 6 and 35°C); Drosophila sp. (in: flies) [Hess 2008]
- 38.6 mM-1 s-1 for beta,beta-dideuterated tyramine (at 50 mM ascorbate, 1.039 mM O2, pH 6 and 35°C); Drosophila sp. (in: flies) [Hess 2008]
- 39.4 mM-1 s-1 for beta,beta-dideuterated tyramine (at 10 mM ascorbate, 0.907 mM O2, pH 6 and 35°C); Drosophila sp. (in: flies) [Hess 2008]
- 4.95 mM-1 s-1 for beta,beta-dideuterated tyramine (at 10 mM ascorbate, 0.056 mM O2, pH 6 and 35°C); Drosophila sp. (in: flies) [Hess 2008]
- 44.7 mM-1 s-1 for tyramine (at 10 mM ascorbate, 0.212 mM O2, pH 6 and 35°C); Drosophila sp. (in: flies) [Hess 2008]
- 45 mM-1 s-1 for tyramine (at 10 mM ascorbate, pH 6 and 35°C); Drosophila sp. (in: flies) [Hess 2008]
- 47.7 mM-1 s-1 for tyramine (at 50 mM ascorbate, 0.395 mM O2, pH 6 and 35°C); Drosophila sp. (in: flies) [Hess 2008]
- 48.2 mM-1 s-1 for tyramine (at 50 mM ascorbate, 0.854 mM O2, pH 6 and 35°C); Drosophila sp. (in: flies) [Hess 2008]
- 5.8 mM-1 s-1 for beta,beta-dideuterated tyramine (at 50 mM ascorbate, 0.063 mM O2, pH 6 and 35°C); Drosophila sp. (in: flies) [Hess 2008]
- 52 mM-1 s-1 for tyramine (at 2 mM ascorbate, pH 6 and 35°C); Drosophila sp. (in: flies) [Hess 2008]
- 58.1 mM-1 s-1 for tyramine (at 10 mM ascorbate, 0.512 mM O2, pH 6 and 35°C); Drosophila sp. (in: flies) [Hess 2008]
- 58.6 mM-1 s-1 for tyramine (at 50 mM ascorbate, 0.608 mM O2, pH 6 and 35°C); Drosophila sp. (in: flies) [Hess 2008]
- 61.7 mM-1 s-1 for tyramine (at 10 mM ascorbate, 0.885 mM O2, pH 6 and 35°C); Drosophila sp. (in: flies) [Hess 2008]
- 70 mM-1 s-1 for tyramine (at 50 mM ascorbate, 1.04 mM O2, pH 6 and 35°C); Drosophila sp. (in: flies) [Hess 2008]
- 74.3 mM-1 s-1 for tyramine (at 10 mM ascorbate, 1.04 mM O2, pH 6 and 35°C); Drosophila sp. (in: flies) [Hess 2008]
- 9.6 mM-1 s-1 for beta,beta-dideuterated tyramine (at 50 mM ascorbate, 0.110 mM O2, pH 6 and 35°C); Drosophila sp. (in: flies) [Hess 2008]

Specific activity:
- activity in the cat is twofold higher compared to rat; Rattus norvegicus, Felis catus [Fortin 1993]
- enzyme activity in plasma from combat veterans with or without chronic posttraumatic stress disorder, overview; Homo sapiens [Mustapic 2007]
- 1.5 µmol/min/mg; Rattus norvegicus [Okuno 1984]
- 3.25 µmol/min/mg; Bos taurus [Friedman 1965]
- 3.9 µmol/min/mg; Bos taurus [Aunis 1973]
- 69 µmol/min/mg; Bos taurus [Colombo 1987]

Function:
- enzyme structure analysis, detailed overview; Homo sapiens [Vendelboe 2016]
- enzyme structure-function relationship, overview; Homo sapiens [Punchaichira 2017]
- evolution (DBH is a member of a small unique class of copper-containing hydroxylases that are found in eukaryotes, and all play a critical role in the biosynthesis of neurotransmitters and hormones. The other members of the family are the bifunctional enzyme peptidylglycine alpha-hydroxylating (and alpha-amidating) monooxygenase (PHM), monooxygenase X (DBH-like monooxygenase protein 1, MOXD1), and tyramine beta-monooxygease (TBH), which is the insect homologue of DBH); Homo sapiens [Vendelboe 2016]
- evolution (the enzyme belongs to the copper type II, ascorbate-dependent monooxygenases); Penaeus vannamei [Cheng 2016, Cheng 2017]
- malfunction (dopamine-beta-hydroxylase knockout mice are more sensitive to stress but survive a single 2 h restraint stress in a tube. Disruption of the DBH gene blocks the stress-induced elevation of tyrosine hydroxylase mRNA levels in adrenal medulla but increases phenylethanolamine N-methyltransferase gene expression in both adrenal medulla and stellate ganglia); Mus musculus [Kvetnansky 2008]
- malfunction (enzyme LvDBH inhibited or silenced in haemocytes by disulfiram and LvDBH-dsRNA, repectively, results in impaired synthesis of norepinephrine from dopamine in hemolymph); Penaeus vannamei [Cheng 2016]
- malfunction (enzyme activity and norepinephrine level in shrimps downregulated by LvDBH-dsRNA are reduced, the treated animals show increased susceptibility to Vibrio alginolyticus infection, significantly lower total hemocyte count, phagocytic activity, clearance efficiency, and resistance to Vibrio alginolyticus infection are observed in shrimp that received LvDBH-dsRNA at 3 days post injection compared to those injected with diethyl pyrocarbonate-water or non-targeting gene-dsRNA); Penaeus vannamei [Cheng 2017]
- malfunction (genotype-phenotype correlations. Mutant L317P shows secretory deficiency and is localized in the endoplasmic reticulum); Homo sapiens [Punchaichira 2017]
- malfunction (in the GRDBHCre mice, glucocorticoid receptor (GR) immunoreactivity is lost in chromaffin cells but is unaltered in the cortex, which leads to the loss of the A-synthesizing enzyme phenylethanolamine-N-methyl-transferase (PNMT). GRDBHCre mutants are viable and fertile and do not appear different from control littermates. Degeneration of the adrenal medulla in young GRDBHCre mutants); Mus musculus [Parlato 2009]
- malfunction (no major role of the -1021C>T polymorphism or the gene itself in the development of cocaine addiction in a Brazilian sample of 689 cocaine addicts and 832 healthy controls, even after correction for sex age, education and population stratification); Homo sapiens [Guindalini 2008]
- physiological function (DBH promoter contains at least one functional Egr1 motif, Egr1 may play a role in the physiological regulation of transcription of the DBH gene); Rattus norvegicus [Cheng 2008]
- physiological function (determinant role of Phox2a and Phox2b on the expression and function of DBH in vitro); Homo sapiens [Fan 2009]
- physiological function (dopamine beta-hydroxylase (DBH) catalyzes the conversion of dopamine to norepinephrine in the biosynthesis of catecholamines. The enzyme plays a critical role in catecholamine synthesis of neuroendocrine regulatory network, and is suggested to be involved in the immunoendocrine responses of invertebrate against bacterial challenge); Penaeus vannamei [Cheng 2016]
- physiological function (dopamine beta-hydroxylase (DBH) is a copper-containing monooxygenase enzyme that plays an important role in catecholamine synthesis of the neuroendocrine regulatory network. In shrimp, the biosynthesis of catecholamines, including dopamine and norepinephrine, is required for physiological and immunological responses against stress); Penaeus vannamei [Cheng 2017]
- physiological function (dopamine beta-hydroxylase (DBH) is the enzyme catalyzing the synthesis of noradrenaline from dopamine, it is stronger in the glomus cells of spontaneously hypertensive SHR/Izm rats than in those of Wistar Kyoto WKY/Izm rats); Rattus norvegicus [Kato 2017]
- physiological function (dopamine beta-hydroxylase catalyzes the conversion of dopamine to norepinephrine in the biosynthesis of catecholamines); Homo sapiens [Vendelboe 2016]
- physiological function (dopamine beta-hydroxylase catalyzes the conversion of dopamine to norepinephrine in the biosynthesis of catecholamines. Effect of wild-type and mutant alpha-SYN on cAMP response element (CRE)-mediated regulation of the norepinephrine-synthesizing enzyme dopamine beta-hydroxylase (DBH): overexpression of wild-type or mutant human alpha-SYN interfers with CRE-mediated regulation of DBH transcription in norepinephrine-producing SK-N-BE(2) cells. Upon entering the nucleus, alpha-SYN interacts with the DBH promoter region encompassing the CRE, which interfered with forskolin-induced CREB binding to the CRE region. Mutant A53T alpha-SYN shows much higher tendency to nuclear translocation and interaction with the DBH promoter region encompassing the CRE than wild-type. CRE-mediated transcriptional regulation of tyrosine hydroxylase and enzyme DBH plays a crucial role in stress response); Homo sapiens [Kim 2014]
- physiological function (dopamine beta-hydroxylase catalyzes the conversion of dopamine to norepinephrine in the biosynthesis of catecholamines. Effect of wild-type and mutant human alpha-SYN on cAMP response element (CRE)-mediated regulation of the norepinephrine-synthesizing enzyme dopamine beta-hydroxylase (DBH), stress-induced DBH regulation is modulated in the brains of A53T transgenic mice (A53T Tg). Overexpression of wild-type or mutant human alpha-SYN interfers with CRE-mediated regulation of DBH transcription in murine brains of A53T transgenic mice (A53T Tg). Upon entering the nucleus, alpha-SYN interacts with the DBH promoter region encompassing the CRE, which interfers with forskolin-induced CREB binding to the CRE region. Mutant A53T alpha-SYN shows much higher tendency to nuclear translocation and interaction with the DBH promoter region encompassing the CRE than wild-type); Mus musculus [Kim 2014]
- physiological function (dopamine beta-hydroxylase is a critical enzyme in the biosynthesis of catecholamines with a role in neuroendocrine regulation and in avian reproduction. Dopamine beta-hydroxylase catalyzes the conversion of dopamine to norepinephrine in the biosynthesis of catecholamines. The activity of DBH influences the levels of dopamine and the biosynthesis of norepinephrine and epinephrine. The enzyme is important in the nervous system); Anser cygnoides domesticus [Xu 2016]
- physiological function (dopamine-beta-hydroxylase (DBH) is an oxidoreductase that is primarily responsible for the conversion of dopamine to norepinephrine. DBH is widely regarded as a disease-modifying gene in psychiatric diseases); Homo sapiens [Punchaichira 2017]
- physiological function (tyramine beta-monooxygenase is homologous to mammalian dopamine beta-monooxygenase, tighter regulation of neurotransmitter levels by the insect enzyme than in the mammalian homologue); Drosophila sp. (in: flies) [Hess 2008]

Expression:
- down-regulated (A53T Tg mice that express human A53T variant alpha-synuclein under the direction of the mouse prion protein promoter show decreased DBH expression. A53T Tg mice exhibit anxiety-like behaviors and abnormal adaptive responses following the repeated immobilization stress); Mus musculus [Kim 2014]
- down-regulated (Egr1 reduces DBH promoter activity, reduction occurrs as early as 4 h and reaches maximal inhibition 16-40 h after transfection. Egr1 also reduces the expression of endogenous DBH mRNA and the induction of DBH promoter activity by cAMP. The first 247, but not 200, nucleotides of DBH promoter are sufficient for suppression); Rattus norvegicus [Cheng 2008]
- down-regulated (LvDBH expression is silenced in thoracic ganglia, haemocytes and hepatopancreas of shrimp by treatment with LvDBH-dsRNA for 3 days, a decrease of DBH contents in haemocytes accompanied by decreased levels of norepinephrine and dopamine in hemolymph are observed. LvDBH expressions in thoracic ganglia, haemocytes, and hepatopancreas of shrimp transferred from 28°C to 20°C for 30 min are significant higher than those held at 28°C, hypothermal stress reduces the expression of LvDBH); Penaeus vannamei [Cheng 2016]
- down-regulated (alpha-SYN enters the nucleus and binds directly to the DBH promoter region. alpha-Syn atteniúates the forskolin-induced DBH upregulation in SK-N-BE(2) cells); Homo sapiens [Kim 2014]
- down-regulated (enzyme downregulation by LvDBH-dsRNA); Penaeus vannamei [Cheng 2017]
- down-regulated (transfection of shRNAs specific to Phox2a or Phox2b genes significantly reduces mRNA and protein levels of DBH after shutdown of endogenous Phox2, which is accompanied by a decreased [(3)H]norepinephrine uptake. Reduced DBH expression caused by the shRNA specific to Phox2a can be reversed by transfection with Phox2b cDNA and vice versa. Cotransfection with both shRNAs specific to Phox2a and Phox2b genes does not further reduce mRNA and protein levels of DBH); Homo sapiens [Fan 2009]
- up-regulated (Cu-negative samples have significantly higher DBM activity than Cu-positive samples in both adrenal glands (2.4fold) and medulla oblongata/pons (0.9fold), but not vas deferens. No correlation between higher DBM mRNA and lower noradrenaline in Cu-negative tissues); Rattus norvegicus [Nelson 2009]
- up-regulated (DBM protein abundance in adrenal glands is higher in the Cu-negative samples compared with Cu-positive samples); Mus musculus [Nelson 2009]
- up-regulated (both in adrenal medulla and stellate ganglia, single immobilization significantly increases DBH mRNA and protein levels both in wild-type and corticotropin-releasing hormone knockout mice); Mus musculus [Kvetnansky 2008]
- up-regulated (enzyme expression is highest in 5-weeks-old rats); Rattus norvegicus [Rahman 2012]
- up-regulated (forced expression of Trim11 with Phox2b specifically increases mRNA levels of dopamine beta-hydroxylase gene in primary avian neural crest stem cell culture compared to cultures where only Phox2b is forced expressed); Gallus gallus [Hong 2008b]
- up-regulated (forskolin, dexamethasone, ionomycin, and 17-beta-estradiol all induce a significant increase in DBH promoter activity, the most significant 15.8fold upregulation of DBH transcription is observed in forskolin-treated cells The forskolin-induced DBH upregulation in SK-N-BE(2) cells is attenuated by alpha-Syn. CRE-mediated transcriptional regulation of tyrosine hydroxylase and enzyme DBH plays a crucial role in stress response); Homo sapiens [Kim 2014]
- up-regulated (transfection of 0.1 to 5 microg of cDNAs of Phox2a or Phox2b significantly increases mRNA and protein levels of DBH (up to 47%) in a concentration-dependent manner. Simultanoeus transfection with both Phox2a and Phox2b does not further increase mRNA and protein levels of DBH); Homo sapiens [Fan 2009]

Localisation:
- enzyme is studied in chromaffin granule ghosts: channeling of dopamine between monoamine transporter and membranous dopamine-beta-monooxygenase; Bos taurus [Wimalasena 2004]
- enzyme-immunoreactive cells in anterior tuberal nucleus, locus coeruleus and caudal rhombencephalon; Acipenser baerii baerii [Adrio 2002]
- chromaffin granule; Bos taurus, Gallus gallus [Slater 1981, Colombo 1987, Long 1981, Aunis 1973, Sirimanne 1987, Bossard 1986, Colombo 1984b, May 1996, Ljones 1976, Wimalasena 1996, Suzuki 1997]
- cytoplasm; Lithobates catesbeianus [Ando 2007]
- extracellular; Homo sapiens [Bhaduri 2008, Tang 2007]
- membrane; Bos taurus [Slater 1981, Wimalasena 1996]
- membrane (recombinant enzyme); Bos taurus [Gibson 1993]
- membrane (the membranous enzyme may be the physiologically functional form); Bos taurus [Wimalasena 2004]
- soluble; Bos taurus [Slater 1981, Townes 1990, Wimalasena 1996, Ishida 1996]
- soluble (recombinant enzyme); Bos taurus [Gibson 1993]
- soluble (the soluble enzyme form may not have access to the substrate); Bos taurus [Wimalasena 2004]

Source tissue:
- determination of tissue distribution of enzyme expression by quantitative real-time PCR enzyme expression analysis; Penaeus vannamei [Cheng 2016]
- gDBH expression is found between the hypothalamus-pituitary and oviduct during the ovulation phase and the broody phase, real-time quantitative PCR enzyme expression analysis. The enzyme expression is higher in animals with higher egg production than in those with low egg production. Analysis of temporal expression patterns of gDBH expression in the hypothalamus, pituitary, ovary, and oviduct tissues during different stages of the goose reproductive cycle, specifically the pre-laying stage, ovulation, oviposition, and the broody phase reveals that the expression is lowest in all tissues during the oviposition phase. It is high in the hypothalamus, ovary, and pituitary in the pre-laying period. High expression of DBH is also found in the cerebrum and cerebellum due to the involvement of norepinephrine and epinephrine in neuroendocrine processes; Anser cygnoides domesticus [Xu 2016]
- immunohistochemic localization analysis, overview; Lithobates catesbeianus [Ando 2007]
- medulla oblongata/pons; Rattus norvegicus [Nelson 2009]
- adrenal gland; Bos taurus, Rattus norvegicus, Gallus gallus, Mus musculus [Merkler 1995, Okuno 1984, Long 1981, Friedman 1965, May 1983, Townes 1990, Izumi 1975, Wimalasena 1996, Narita 1996, Evans 2003, Nelson 2009, Rahman 2012]
- adrenal gland (dietary copper deficiency is associated with increased formation of enzyme); Rattus norvegicus [Prohaska 2001]
- adrenal medulla; Bos taurus, Mus musculus [Slater 1981, Colombo 1987, Aunis 1973, Hamos 1987, Levin 1960, DeWolf 1989, DeWolf 1988, Kruse 1986, Bossard 1986, Colombo 1984b, May 1996, Ljones 1976, Skotland 1979, Abudu 1998, Ishida 1996, Suzuki 1997, Reedy 1995, Slama 2004, Terland 2003, Seike 2003, Kvetnansky 2008]
- blood plasma; Rattus norvegicus, Homo sapiens [Grabowska 2004, Tang 2007]
- blood plasma (a functional -1021C3T polymorphism in the DBH gene regulates plasma DBH activity, and individuals with the genotype T/T have genetically determined low DBH activity in their plasma); Homo sapiens [Nagatsu 2009]
- blood plasma (dopamine beta-hydroxyase is reduced in rats subjected to chronic mild stress for 5 weeks. Imipramine treatment minimizes these chronic mild stress-induced reductions); Rattus norvegicus [Grabowska 2006]
- blood serum; Homo sapiens [Caroldi 1994, De Paris 1995, Nagatsu 2009]
- blood serum (activity is highest in 5-day-old rats, it decreases till the age of 14 days and increases mainly in 14-day to 35-day-old animals, significant decrease in activity in rats between 35 to 40 days, adult rats aged 90-120 days show a stable activity of dopamine bet-hydroxylase); Rattus norvegicus [Paclt 2004]
- blood serum (enzyme activity in children and adolescents increases with the age between 3-10 years, later it decreases approximately by the age of 10-14 years. At the age of 21 to 60 years the dopamine-beta-hydroxylase level is stable); Homo sapiens [Paclt 2004]
- brain; Rattus norvegicus, Mus musculus [Prohaska 2001, Kim 2014]
- brain (chondrostean); Acipenser baerii baerii [Adrio 2002]
- brain (highest activity); Rattus norvegicus [Rahman 2012]
- brain stem; Rattus norvegicus [Rahman 2012]
- caudate nucleus; Rattus norvegicus [Rahman 2012]
- cell culture (primary culture of trunk region of quail eggs, overview); Coturnix japonica [Hong 2008a]
- cerebellum; Rattus norvegicus [Rahman 2012]
- cerebral cortex; Rattus norvegicus [Rahman 2012]
- cerebrospinal fluid (the DBH activity:DBH protein ratio is the same in human serum and cerebrospinal fluid and does not change in patients with Parkinson disease, whose cerebrospinal fluid has very low DBH activity and protein levels compared with cerebrospinal fluid from healthy individuals); Homo sapiens [Nagatsu 2009]
- embryo; Mus musculus [Parlato 2009]
- endocrine gland; Anser cygnoides domesticus [Xu 2016]
- glomus cell (age-related changes in immunoreactivity for dopamine beta-hydroxylase in carotid body glomus cells in spontaneously hypertensive rats); Rattus norvegicus [Kato 2017]
- heart; Rattus norvegicus [Rahman 2012]
- heart (lowest level of all tissues); Rattus norvegicus [Nelson 2009]
- HEK-293T cell; Homo sapiens [Hong 2008a]
- HeLa cell; Homo sapiens [Hong 2008a]
- hemocyte; Penaeus vannamei [Cheng 2016, Cheng 2017]
- hepatopancreas; Azumapecten farreri, Penaeus vannamei [Zhou 2011, Cheng 2016, Cheng 2017]
- hypothalamus; Rattus norvegicus, Anser cygnoides domesticus [Prohaska 2001, Rahman 2012, Xu 2016]
- kidney; Rattus norvegicus [Rahman 2012]
- liver; Rattus norvegicus [Rahman 2012]

References:
[Merkler 1995] Merkler, D.J.; Kulathila, R.; Francisco, W.A.; Ash, D.E.; Bell, J. The irreversible inactivation of two copper-dependent monooxygenases by sulfite: peptidylglycine alpha-amidating enzyme and dopamine beta-monooxygenase (1995), FEBS Lett., 366, 165-169.
[Slater 1981] Slater, E.P.; Zaremba, S.; Hogue-Angeletti, R.A. Purification of membrane-bound dopamine beta-monooxygenase from chromaffin granules: relation to soluble dopamine beta-monooxygenase (1981), Arch. Biochem. Biophys., 211, 288-296.
[Okuno 1984] Okuno, S.; Fujisawa, H. Purification and characterization of rat dopamine beta-monooxygenase and monoclonal antibodies to the enzyme (1984), Biochim. Biophys. Acta, 799, 260-269.
[Colombo 1987] Colombo, G.; Papadopoulos, N.J.; Ash, D.E.; Villafranca, J.J. Characterization of highly purified dopamine beta-hydroxylase (1987), Arch. Biochem. Biophys., 252, 71-80.
[Long 1981] Long, R.A.; Weppelman, R.M.; Taylor, J.E.; Tolman, R.L.; Olson, G. Purification and characterization of avian dopamine beta-hydroxylase (1981), Biochemistry, 20, 7423-7431.
[Aunis 1973] Aunis, D.; Miras-Portugal, M.T.; Mandel, P. Bovine adrenal medullary dopamine beta-hydroxylase: purification by affinity chromatography, kinetic studies and presence of essential histidyl residues (1973), Biochim. Biophys. Acta, 327, 313-327.
[Hamos 1987] Hamos, J.; Desai, P.R.; Villafranca, J.J. Characterization and kinetic studies of deglycosylated dopamine beta-hydroxylase (1987), FASEB J., 1, 143-148.
[Levin 1960] Levin, E.Y.; Levenberg, B.; Kaufman, S. The enzymatic conversion of 3,4-dihydroxyphenylethylamine to norepinephrine (1960), J. Biol. Chem., 235, 2080-2086.
[Friedman 1965] Friedman, S.; Kaufman, S. 3,4-dihydroxyphenylethylamine beta-hydroxylase. Physical properties, copper content, and role of copper in the catalytic acttivity (1965), J. Biol. Chem., 240, 4763-4773.
[May 1983] May, S.W.; Mueller, P.W.; Padgette, S.R.; Herman, H.H.; Phillips, R.S. Dopamine-beta-hydroxylase: suicide inhibition by the novel olefinic substrate, 1-phenyl-1-aminomethylethene (1983), Biochem. Biophys. Res. Commun., 110, 161-168.
[Townes 1990] Townes, S.; Titone, C.; Rosenberg, R.C. Inhibition of dopamine beta-hydroxylase by bidentate chelating agents (1990), Biochim. Biophys. Acta, 1037, 240-247.
[DeWolf 1989] DeWolf, W.E.; Chambers, P.A.; Southan, C.; Saunders, D.; Kruse, L.I. Inactivation of dopamine beta-hydroxylase by beta-ethynyltyramine: kinetic characterization and covalent modification of an active site peptide (1989), Biochemistry, 28, 3833-3842.
[DeWolf 1988] DeWolf, W.E.; Carr, S.A.; Varrichio, A.; Goodhart, P.J.; Mentzer, M.A.; Roberts, G.D.; Southan, C.; Dolle, R.E.; Kruse, L.I. Inactivation of dopamine beta-hydroxylase by p-cresol: isolation and characterization of covalently modified active site peptides (1988), Biochemistry, 27, 9093-9101.
[Kruse 1986] Kruse, L.I.; DeWolf, W.E.; Chambers, P.A.; Goodhart, P.J. Design and kinetic characterization of multisubstrate inhibitors of dopamine beta-hydroxylase (1986), Biochemistry, 25, 7271-7278.
[Sirimanne 1987] Sirimanne, S.R.; Herman, H.H.; May, S.W. Interaction of dopamine beta-mono-oxygenase with substituted imidazoles and pyrazoles. Catalysis and inhibition (1987), Biochem. J., 242, 227-233.
[Bossard 1986] Bossard, M.J.; Klinman, J.P. Mechanism-based inhibition of dopamine beta-monooxygenase by aldehydes and amides (1986), J. Biol. Chem., 261, 16421-16427.
[Colombo 1984b] Colombo, G.; Rajashekhar, B.; Giedroc, D.P.; Villafranca, J.J. Mechanism-based inhibitors of dopamine beta-hydroxylase: inhibition by 2-bromo-3-(p-hydroxyphenyl)-1-propene (1984), Biochemistry, 23, 3590-3598.
[Klinman 1982] Klinman, J.P.; Krueger, M. Dopamine beta-hydroxylase: activity and inhibition in the presence of beta-substituted phenethylamines (1982), Biochemistry, 21, 67-75.
[May 1996] May, S.W.; Young, F.K.; Powers, J.L.; Gill-Woznichak, M.M. Mechanism-based inactivation of dopamine beta-monooxygenase in adrenal chromaffin cells (1996), Biochem. Biophys. Res. Commun., 228, 278-284.
[Izumi 1975] Izumi, H.; Hayakari, M.; Kondo, Y.; Takemoto, T. Inhibition of dopamine beta-monooxygenase by histidine (1975), Hoppe-Seyler's Z. Physiol. Chem., 356, 1831-1833.
[Ljones 1976] Ljones, T.; Skotland, T.; Flatmark, T. Purification and characterization of dopamine beta-hydroxylase from bovine adrenal medulla (1976), Eur. J. Biochem., 61, 525-533.
[Skotland 1979] Skotland, T.; Ljones, T. The enzyme-bound copper of dopamine beta-monooxygenase. Reaction with copper chelators, preparation of the apoprotein, and kinetics of the reconstitution by added copper (1979), Eur. J. Biochem., 94, 145-151.
[Adrio 2002] Adrio, F.; Anadon, R.; Rodriguez-Moldes, I. Distribution of tyrosine hydroxylase (TH) and dopamine beta-hydroxylase (DBH) immunoreactivity in the central nervous system of two chondrostean fishes (Acipenser baeri and Huso huso) (2002), J. Comp. Neurol., 448, 280-297.
[Wimalasena 1996] Wimalasena, K.; Dharmasena, S.; Wimalasena, D.S.; Hughbanks-Wheaton, D.K. Reduction of dopamine beta-monooxygenase. A unified model for apparent negative cooperativity and fumarate activation (1996), J. Biol. Chem., 271, 26032-26043.
[Gibson 1993] Gibson, K.R.; Vanek, P.G.; Kaloss, W.D.; Collier, G.B.; Connaughton, J.F.; Angelichio, M.; Livi, G.P.; Fleming, P.J. Expression of dopamine beta-hydroxylase in Drosophila Schneider 2 cells. Evidence for a mechanism of membrane binding other than uncleaved signal peptide (1993), J. Biol. Chem., 268, 9490-9495.
[Abudu 1998] Abudu, N.; Banjaw, M.Y.; Ljones, T. Kinetic studies on the activation of dopamine beta-monooxygenase by copper and vanadium ions (1998), Eur. J. Biochem., 257, 622-629.
[Ishida 1996] Ishida, T.; Narita, M.; Nozaki, M.; Horiike, K. Selective cleavage and modification of the intersubunit disulfide bonds of bovine dopamine beta-monooxygenase: conversion of tetramer to active dimer (1996), J. Biochem., 120, 346-352.
[Suzuki 1997] Suzuki, E.; Kurata, T.; Shiabata, M.; Mori, M.; Arakawa, N. Activities of D- and L-xyloascorbic acid and D- and L-araboascorbic acid as a cofactor for dopamine b-hydroxylase reaction (1997), J. Nutr. Sci. Vitaminol., 43, 491-496.
[Caroldi 1994] Caroldi, S.; De Paris, P.; Zotti, S.; Zanella, I.; Brugnone, F. Effects of disulfiram on serum dopamine-beta-hydroxylase and blood carbon disulphide concentrations in alcoholics (1994), J. Appl. Toxicol., 14, 77-80.
[De Paris 1995] De Paris, P.; Caroldi, S. In vitro effect of dithiocarbamate pesticides and of CaNa2EDTA on human serum dopamine-beta-hydroxylase (1995), Biomed. Environ. Sci., 8, 114-121.
[Fortin 1993] Fortin, D.; Coulon, J.F.; Roberge, A.G. Comparative study of biochemical parameters and kinetic properties of dopamine-beta-hydroxylase activity from cat and rat adrenals (1993), Comp. Biochem. Physiol. B, 104, 567-575.
[Narita 1996] Narita, M.; Ishida, T.; Tomoyoshi, T.; Nozaki, M.; Horiike, K. A natural variant of bovine dopamine beta-monooxygenase with phenylalanine as residue 208: purification and characterization of the variant homo- and heterotetramers of (F208)4 and (F208)2(L208)2 (1996), FEBS Lett., 396, 208-212.
[Reedy 1995] Reedy, B.J.; Murthy, N.N.; Karlin, K.D.; Blackburn, N.J. Isocyanides as ligand-directed indicators of Cu(I) coordination in copper proteins. Probing the inequivalence of the Cu(I) centers in reduced dopamine-beta-monooxygenase (1995), J. Am. Chem. Soc., 117, 9826-9831.
[Prohaska 2001] Prohaska, J.R.; Brokate, B. Dietary copper deficiency alters protein levels of rat dopamine beta-monooxygenase and tyrosine monooxygenase (2001), Exp. Biol. Med., 226, 199-207.
[Slama 2004] Slama, P.; Boucher, J.L.; Reglier, M. Aromatic N-hydroxyguanidines as new reduction cosubstrates for dopamine beta-hydroxylase (2004), Biochem. Biophys. Res. Commun., 316, 1081-1087.
[Terland 2003] Terland, O.; Flatmark, T. Anion- and pH-dependent activation of the soluble form of dopamine beta-hydroxylase (2003), Biochem. J., 369, 675-679.
[Seike 2003] Seike, Y.; Takeuchi, F.; Tsubaki, M. Reversely-oriented cytochrome b561 in reconstituted vesicles catalyzes transmembrane electron transfer and supports extravesicular dopamine beta-hydroxylase activity (2003), J. Biochem., 134, 859-867.
[Evans 2003] Evans, J.P.; Ahn, K.; Klinman, J.P. Evidence that dioxygen and substrate activation are tightly coupled in dopamine beta-monooxygenase: Implications for the reactive oxygen species (2003), J. Biol. Chem., 278, 49691-49698.
[Wimalasena 2004] Wimalasena, D.S.; Wimalasena, K. Kinetic evidence for channeling of dopamine between monoamine transporter and membranous dopamine-beta-monooxygenase in chromaffin granule ghosts (2004), J. Biol. Chem., 279, 15298-15304.
[Paclt 2004] Paclt, I.; Koudelova, J. Changes of dopamine-beta-hydroxylase activity during ontogenesis in healthy subjects and in an experimental model (rats) (2004), Physiol. Res., 53, 661-667.
[Grabowska 2004] Grabowska, M.; Schlegel-Zawadzka, M.; Papp, M.; Nowak, G. Effect of imipramine treatment on plasma dopamine beta-hydroxylase activity in chronic mild stress in rats (2004), Pol. J. Pharmacol., 56, 825-829.
[Grabowska 2006] Grabowska, M.; Przyslawski, J.; Boleslawska, I.; Schlegel-Zawadzka, M. Status of serum copper and dopamine beta-hydroxylase (DBH) activity in healthy population (2006), Metal Ions in Biology and Medicine, 9, 525-529.
[Mustapic 2007] Mustapic, M.; Pivac, N.; Kozaric-Kovacic, D.; Dezeljin, M.; Cubells, J.F.; Mueck-Seler, D. Dopamine beta-hydroxylase (DBH) activity and -1021C/T polymorphism of DBH gene in combat-related post-traumatic stress disorder (2007), Am. J. Med. Genet. B Neuropsychiatr. Genet., 144B, 1087-1089.
[Bhaduri 2008] Bhaduri, N.; Mukhopadhyay, K. Correlation of plasma dopamine beta-hydroxylase activity with polymorphisms in DBH gene: a study on Eastern Indian population (2008), Cell. Mol. Neurobiol., 28, 343-350.
[Ando 2007] Ando, H.; Tomida, M.; Inoue, K.; Asanuma, N. Dopamine beta-hydroxylase like immunoreactive cells in the frog taste disc (2007), Chem. Senses, 32, 825-832.
[Tang 2007] Tang, Y.L.; Epstein, M.P.; Anderson, G.M.; Zabetian, C.P.; Cubells, J.F. Genotypic and haplotypic associations of the DBH gene with plasma dopamine beta-hydroxylase activity in African Americans (2007), Eur. J. Hum. Genet., 15, 878-883.
[Hong 2008a] Hong, S.J.; Choi, H.J.; Hong, S.; Huh, Y.; Chae, H.; Kim, K.S. Transcription factor GATA-3 regulates the transcriptional activity of dopamine beta-hydroxylase by interacting with Sp1 and AP4 (2008), Neurochem. Res., 33, 1821-1831.
[Kvetnansky 2008] Kvetnansky, R.; Krizanova, O.; Tillinger, A.; Sabban, E.L.; Thomas, S.A.; Kubovcakova, L. Regulation of gene expression of catecholamine biosynthetic enzymes in dopamine-beta-hydroxylase- and CRH-knockout mice exposed to stress (2008), Ann. N. Y. Acad. Sci., 1148, 257-268.
[Guindalini 2008] Guindalini, C.; Laranjeira, R.; Collier, D.; Messas, G.; Vallada, H.; Breen, G. Dopamine-beta hydroxylase polymorphism and cocaine addiction (2008), Behav. Brain Funct., 4, 1-4.
[Hong 2008b] Hong, S.J.; Chae, H.; Lardaro, T.; Hong, S.; Kim, K.S. Trim11 increases expression of dopamine beta-hydroxylase gene by interacting with Phox2b (2008), Biochem. Biophys. Res. Commun., 368, 650-655.
[Nelson 2009] Nelson, K.T.; Prohaska, J.R. Copper deficiency in rodents alters dopamine beta-mono-oxygenase activity, mRNA and protein level (2009), Br. J. Nutr., 102, 18-28.
[Cheng 2008] Cheng, S.Y.; Serova, L.I.; Glazkova, D.; Sabban, E.L. Regulation of rat dopamine beta-hydroxylase gene transcription by early growth response gene 1 (Egr1) (2008), Brain Res., 1193, 1-11.
[Nagatsu 2009] Nagatsu, T. Simple photometric assay of dopamine-beta-hydroxylase activity in human blood: Useful in clinical chemistry (2009), Clin. Chem., 55, 193-194.
[Parlato 2009] Parlato, R.; Otto, C.; Tuckermann, J.; Stotz, S.; Kaden, S.; Groene, H.J.; Unsicker, K.; Schuetz, G. Conditional inactivation of glucocorticoid receptor gene in dopamine-beta-hydroxylase cells impairs chromaffin cell survival (2009), Endocrinology, 150, 1775-1781.
[Hess 2008] Hess, C.; McGuirl, M.; Klinman, J. Mechanism of the insect enzyme, tyramine beta-monooxygenase, reveals differences from the mammalian enzyme, dopamine beta-monooxygenase (2008), J. Biol. Chem., 283, 3042-3049.
[Fan 2009] Fan, Y.; Huang, J.; Kieran, N.; Zhu, M.Y. Effects of transcription factors Phox2 on expression of norepinephrine transporter and dopamine beta-hydroxylase in SK-N-BE(2)C cells (2009), J. Neurochem., 110, 1502-1513.
[Zhou 2011] Zhou, Z.; Wang, L.; Yang, J.; Zhang, H.; Kong, P.; Wang, M.; Qiu, L.; Song, L. A dopamine beta hydroxylase from Chlamys farreri and its induced mRNA expression in the haemocytes after LPS stimulation (2011), Fish Shellfish Immunol., 30, 154-162.
[Rahman 2012] Rahman, M.K.; Choudhary, M.I.; Islam, M.R.; Hafizur, R.M. Developmental changes of catecholamine-mediating enzyme - dopamine-beta-hydroxylase and its cofactors in central and peripheral tissues and serum of long-evans rats (2012), Int. J. Biomed. Sci., 8, 194-203.
[Kato 2017] Kato, K.; Fushuku, S.; Yamamoto, Y. Age-related changes in immunoreactivity for dopamine beta-hydroxylase in carotid body glomus cells in spontaneously hypertensive rats (2017), Auton. Neurosci., 205, 50-56 .
[Xu 2016] Xu, Q.; Song, Y.; Liu, R.; Chen, Y.; Zhang, Y.; Li, Y.; Zhao, W.; Chang, G.; Chen, G. The dopamine beta-hydroxylase gene in Chinese goose (Anas cygnoides) cloning, characterization, and expression during the reproductive cycle (2016), BMC Genet., 17, 48 .
[Kim 2014] Kim, S.; Park, J.; Moon, J.; Choi, H. Alpha-synuclein interferes with cAMP/PKA-dependent upregulation of dopamine beta-hydroxylase and is associated with abnormal adaptive responses to immobilization stress (2014), Exp. Neurol., 252, 63-74 .
[Cheng 2016] Cheng, W.; Ka, Y.W.; Chang, C.C. Dopamine beta-hydroxylase participate in the immunoendocrine responses of hypothermal stressed white shrimp, Litopenaeus vannamei (2016), Fish Shellfish Immunol., 59, 166-178 .
[Cheng 2017] Cheng, W.; Ka, Y.W.; Chang, C.C. Involvement of dopamine beta-hydroxylase in the neuroendocrine-immune regulatory network of white shrimp, Litopenaeus vannamei (2017), Fish Shellfish Immunol., 68, 92-101 .
[Punchaichira 2017] Punchaichira, T.J.; Dey, S.K.; Mukhopadhyay, A.; Kundu, S.; Thelma, B.K. Characterization of SNPs in the dopamine-beta-hydroxylase gene providing new insights into its structure-function relationship (2017), Neurogenetics, 18, 155-168 .
[Vendelboe 2016] Vendelboe, T.V.; Harris, P.; Zhao, Y.; Walter, T.S.; Harlos, K.; El Omari, K.; Christensen, H.E. The crystal structure of human dopamine beta-hydroxylase at 2.9 A resolution (2016), Sci. Adv., 2, e1500980 .